Schematic metabolic pathway network analysis of P
NMR-based metabolomic profiling of Peganum harmala L. reveals dynamic variations between different growth stages. Yinping Li, et al. R Soc Open Sci. 2018 Jul;5(7):171722. PMC6083650, F6

Schematic metabolic pathway network analysis of P. harmala responses to different growth stages based on the findings and information obtained from the KEGG database. Metabolite changes are represented in bar graphs. Metabolites coloured grey are not detected. Single solid arrows represent one-step process, while two connected solid arrows represent multi-steps process. Dash line boxes with different colour indicate metabolism networks of particular metabolites.
